KLHDC2: innate immunity interactions
Curated in InnateDB. Organism: Homo sapiens.

- CUL3 interacts with KLHDC2 (physical association). anti tag coimmunoprecipitation, epithelial cell, embryonic kidney cell line, PMID 21145461